# nicotinic acetylcholine receptor beta-2
KEGG ortholog K04813
Symbol: CHRNB2

[Pathways]
- Neuroactive ligand-receptor interaction (map04080)
- Neuroactive ligand signaling (map04082)
- Cholinergic synapse (map04725)
- Nicotine addiction (map05033)
- Chemical carcinogenesis - receptor activation (map05207)

[Diseases]
- Nocturnal frontal lobe epilepsy (H00807)

[Functional classification]
- KEGG Orthology (KO) > Brite Hierarchies > Protein families: signaling and cellular processes > Ion channels
- Ion channels > Ligand-gated channels > Acetylcholine (nicotinic)

[Genes in model organisms]
- Homo sapiens (human): CHRNB2
- Mus musculus (house mouse): Chrnb2
- Rattus norvegicus (rat): Chrnb2
- Danio rerio (zebrafish): chrnb5a, chrnb2, chrnb5b

[Cross-references]
- GO: 0004889 0015464
- TC: 1.A.9.1

[References]
- Lee WY et al. Binding to gating transduction in nicotinic receptors: Cys-loop energetically couples to pre-M1 and M2-M3 regions. J Neurosci 29:3189-99 (2009) doi:10.1523/JNEUROSCI.6185-08.2009
- Anand R and Lindstrom J. Nucleotide sequence of the human nicotinic acetylcholine receptor beta 2 subunit gene. Nucleic Acids Res 18:4272 (1990) PMID:2377478
